KRTAP type 6
Organism: Homo sapiens
Source: UniProt family, family

Members (3):
- KRTAP6-1, KRTAP6-2, KRTAP6-3